A compound

## Properties
- Formula: C6H10O5
- Exact mass: 162.0528
- Mol weight: 162.1406

## Reactions
- L-Fucose + NAD+ <=> this compound + NADH + H+ (R08926, EC 1.1.1.122)
- this compound + H2O <=> L-Fuconate (R10689, EC 3.1.1.120, 3.1.1.-)
- beta-L-Fucopyranose + NADP+ <=> this compound + NADPH + H+ (R13105, EC 1.1.1.435)

## Pathways
- Fructose and mannose metabolism (map00051)
- Metabolic pathways (map01100)
- Microbial metabolism in diverse environments (map01120)

This compound is L-Fucono-1,5-lactone.
KEGG compound C18028

## Cross-references
- PubChem: 96024248
- ChEBI: 81457
